DDX39B
Organism: Homo sapiens

Complexes listed under this subunit:
DDX39B x2 [PDB; PDB:1t6n]
TREX: DDX39B, ALYREF, THOC2, THOC1, THOC3 [Compleat, PDB; PMID 11979277; PDB:8r7l]
HT_SC_Cluster40: DDX39A, DDX39B, ELAVL1, TAF3, ALYREF, THOC2, THOC3, MYEF2 [Compleat]
transcription export complex: DDX39A, DDX39B, ALYREF, THOC3 [Compleat; PMID 11979277]
THOC5 x4, DDX39B x4, THOC7 x4, THOC6 x4, THOC2 x4, THOC1 x4, THOC3 x4 [PDB; PDB:7apk, PDB:7znl]
TREX complex: THOC5 x4, DDX39B x4, THOC7 x4, ALYREF x2, THOC6 x4, THOC2 x4, THOC1 x4, THOC3 x4 [CORUM, Compleat, PDB, SIGNOR; PMID 15998806; PDB:7znk]